Pathway figure: The zebra finch song system showing descending (black) and ascending (gray) connectivity
Paper: A distributed neural network model for the distinct roles of medial and lateral HVC in zebra finch song production. Daniel Galvis, et al. J Neurophysiol. 2017 Aug 1;118(2):677-692. PMC5539438, F1

Caption: The zebra finch song system showing descending (black) and ascending (gray) connectivity. The descending pathway begins with the HVC which projects to the motor nucleus RA. RA projects to respiratory nuclei in the midbrain and brain stem, the DM, PAm, and RAm. Signals from the respiratory brain stem innervate the respiratory nerves (insp/exp) and converge with RA signals to control the vocal nerves (nXII). The ascending pathway consists of bilateral signaling from respiratory brain stem onto Uva which sends a signal back onto HVC. The RA also contains a population of neurons that project back onto HVC (; ). This diagram is modeled after work described in .
